# Alpha-amylase 1C (gene AMY1C, UniProt P0DTE8, HMDBP14632)

Organism: Homo sapiens
EC: 3.2.1.1
Specific function: Calcium-binding enzyme that initiates starch digestion in the oral cavity (PubMed:12527308). Catalyzes the hydrolysis of internal (1->4)-alpha-D-glucosidic bonds, yielding a mixture of maltose, isomaltose, small amounts of glucose as well as small linear and branched oligosaccharides called dextrins (PubMed:12527308).
Domains: Alpha-amylase (PF00128), Alpha-amylase_C; (PF02806)

## Pathways
Carbohydrate digestion and absorption (map04973); Pancreatic secretion (map04972); Salivary secretion (map04970); Starch and sucrose metabolism (map00500)

## Gene Ontology
Biological process: oligosaccharide metabolic process
Cellular component: extracellular vesicular exosome; extracellular space
Molecular function: alpha-amylase activity (releasing maltohexaose); chloride ion binding; alpha-amylase activity; calcium ion binding

## References
PMID 16710414, PMID 16740002, PMID 1710976, PMID 15299664, PMID 12527308